Pathway figure: Thioredoxin Reductase Inhibitors as Potential Antitumors: Mercury Compounds Efficacy in Glioma Cells
Paper: Thioredoxin Reductase Inhibitors as Potential Antitumors: Mercury Compounds Efficacy in Glioma Cells. Vanessa Pires, et al. Front Mol Biosci. 2022;9:889971. PMC9260667, F6
Automatic matches of the figure's words to Mus musculus gene names (unchecked): Sh2, tm, Nfe2l2

Caption: Schematic illustration of the effects of exposure to EtHg/TmHg on the Thioredoxin system both in the cytosol (TrxR1/Trx1) and in mitochondria (TrxR2/Trx2) (1a, 1b). As a result of Trx oxidation peroxiredoxins are dimerized (2a, 2b) causing a reduction in antioxidant capacity and accumulation of ROS (3a, 3b). At the same time, the reduction in TrxR/Trx activity and expression likely promotes Nrf-2 signaling as an attempt to recover enzymatic activity levels (4). Overall, oxidation of Trx, leads to caspase-3 activation, and eventually, apoptosis takes place (5). Nevertheless, some of these mechanisms need to be further confirmed, so the dashed arrows refer to those mechanisms such as analyzing the Nrf-2 signaling pathway, confirming Prx3 dimerization, and associated molecular events such as cytochrome c release, activation of caspase-8 and -9.
